ERLIN2: pathway-derived functional interactions
Reactome functional interaction network. Organism: Homo sapiens.

ERLIN2 acts on [catalysis, same complex, shared input] RPS27A, UBA52, UBB, UBC.
ERLIN2 acts on [catalysis] HRAS, KRAS, NRAS.
ERLIN2 is functionally linked, without direction, to [same complex, shared input] CFTR, FRS2, GAB1, GRB2, PIK3CA, PIK3R1, PLCG1, SOS1.
ERLIN2 is functionally linked, without direction, to [same complex] DERL1, ERLEC1, ERLIN1, OS9, RNF185, RNF5, SEL1L, VCP.